acetyl-CoA:chloramphenicol O3-acetyltransferase
KEGG reaction R03065

Equation:
Acetyl-CoA + Chloramphenicol <=> CoA + Chloramphenicol 3-acetate

Compounds:
  CoA (C00010, C21H36N7O16P3S)
  Acetyl-CoA (C00024, C23H38N7O17P3S)
  Chloramphenicol (C00918, C11H12Cl2N2O5)
  Chloramphenicol 3-acetate (C03601, C13H14Cl2N2O6)

Substrate-product pairs:
  CoA / Acetyl-CoA (RC00004)
  Chloramphenicol / Chloramphenicol 3-acetate (RC00041)

Enzymes:
  chloramphenicol O-acetyltransferase (EC 2.3.1.28)

Cross-references:
  RHEA: 18424
